MetaCyc pathway: benzoyl-CoA biosynthesis

3 reactions in ModelSEED biochemistry, ordered through shared intermediates.

1. rxn20691 | RXN-2002.c | H2O + Cinnamoyl-CoA <=> Hydroxycinnamoyl-CoA | dG'0 -0.6 +/- 0.4 kcal/mol (eQuilibrator)
2. rxn23758 | RXN-2003.c | NADP + Hydroxycinnamoyl-CoA <=> NADPH + H+ + Benzoyl acetyl-CoA | dG'0 6.4 +/- 0.3 kcal/mol (eQuilibrator)
3. rxn03796 | R05506 | CoA + Benzoyl acetyl-CoA <=> Acetyl-CoA + Benzoyl-CoA | EC 2.3.1.-, 2.3.1.16; dG'0 -7.4 +/- 0.4 kcal/mol (eQuilibrator)

Classes: Xanthone Biosynthesis; Benzoate Biosynthesis; Aromatic Compound Biosynthesis; Secondary Metabolite Biosynthesis

Contained in: hyperxanthone E biosynthesis; benzoate biosynthesis I (CoA-dependent, β-oxidative)